Proteasomal Pup-dependent pathway in Streptosporangium roseum (strain ATCC 12428 / DSM 43021 / JCM 3005 / KCTC 9067 / NCIMB 10171 / NRRL 2505 / NI 9100)

Class: Protein degradation

Member: Proteasome-associated ATPase, gene arc (Sros_5891), UniProt D2ATX1
  Function: ATPase which is responsible for recognizing, binding, unfolding and translocation of pupylated proteins into the bacterial 20S proteasome core particle. May be essential for opening the gate of the 20S proteasome via an interaction with its C-terminus, thereby allowing substrate entry and access to the site of proteolysis. Thus, the C-termini of the proteasomal ATPase may function like a 'key in a lock' to induce gate opening and therefore regulate proteolysis.
  Evidence for the pathway: by sequence model
Member: Pup--protein ligase, gene pafA (Sros_5868), UniProt D2ATU8, EC 6.3.1.19
  ATP + [prokaryotic ubiquitin-like protein]-L-glutamate + [protein]-L-lysine = ADP + phosphate + N(6)-([prokaryotic ubiquitin-like protein]-gamma-L-glutamyl)-[protein]-L-lysine.
  Evidence for the pathway: by sequence model
Member: Proteasome subunit alpha, gene prcA (Sros_5870), UniProt D2ATV0
  Regulation: The formation of the proteasomal ATPase ARC-20S proteasome complex, likely via the docking of the C-termini of ARC into the intersubunit pockets in the alpha-rings, may trigger opening of the gate for substrate entry. Interconversion between the open-gate and close-gate conformations leads to a dynamic regulation of the 20S proteasome proteolysis activity.
  Location: Cytoplasm
  Function: Component of the proteasome core, a large protease complex with broad specificity involved in protein degradation.
  Evidence for the pathway: by sequence model
Member: Proteasome subunit beta, gene prcB (Sros_5871), UniProt D2ATV1, EC 3.4.25.1
  Cleavage of peptide bonds with very broad specificity.
  Regulation: The formation of the proteasomal ATPase ARC-20S proteasome complex, likely via the docking of the C-termini of ARC into the intersubunit pockets in the alpha-rings, may trigger opening of the gate for substrate entry. Interconversion between the open-gate and close-gate conformations leads to a dynamic regulation of the 20S proteasome proteolysis activity.
  Location: Cytoplasm
  Function: Component of the proteasome core, a large protease complex with broad specificity involved in protein degradation.
  Evidence for the pathway: by sequence model
